Protein Kinases: Potential Drug Targets Against Schistosoma japonicum
Protein Kinases: Potential Drug Targets Against Schistosoma japonicum . Kaijuan Wu, et al. Front Cell Infect Microbiol. 2021;11:691757. PMC8282181, F3

Insulin receptor signaling pathways in Schistosoma japonicum. The dotted line suggests this pathway has not (yet) been demonstrated in S. japonicum. The IR signaling pathways are activated by insulin, which stimulate downstream pathways. SHC can bind IR to induce MAPK pathway. PIK3/AKT pathway is associated with glycogen synthesis, protein synthesis, and glycolysis. CBL/CAP pathway is involved in the translocation of SGTP4 to the plasma membrane.

Text mining of the figure suggests these Homo sapiens genes: GRB2, CBL, MTOR, FOXO1
